pralidoxime
Rattus norvegicus, Comparative Toxicogenomics Database, MeSH C028797

Interactions in context:
- [Methyl Parathion co-treated with pralidoxime co-treated with Atropine] results in decreased expression of ACHE protein (PMID 17963125)
- [Methyl Parathion co-treated with pralidoxime] results in decreased expression of ACHE protein (PMID 17963125)
- Obidoxime Chloride inhibits the reaction [[Paraoxon co-treated with pralidoxime co-treated with Atropine] results in decreased activity of ACHE protein] (PMID 26751814)
- [Paraoxon co-treated with pralidoxime co-treated with Atropine] results in decreased activity of ACHE protein (PMID 26751814)
- [pralidoxime co-treated with Atropine] inhibits the reaction [Dichlorvos results in decreased activity of ACHE protein] (PMID 22783142)
- pralidoxime inhibits the reaction [Paraoxon results in decreased activity of ACHE protein] (PMID 15669039, 20971170)
- pralidoxime inhibits the reaction [Sarin analog results in decreased activity of ACHE protein] (PMID 23123249)
- pralidoxime inhibits the reaction [Sarin results in decreased activity of ACHE protein] (PMID 16025528)
- pralidoxime inhibits the reaction [VX-agent analog results in decreased activity of ACHE protein] (PMID 23123249)
- pralidoxime promotes the reaction [[Atropine co-treated with Curcumin] inhibits the reaction [Dichlorvos results in decreased activity of ACHE protein]] (PMID 22783142)
- [Atropine co-treated with pralidoxime] results in decreased expression of BCHE protein (PMID 17963125)
- [Methyl Parathion co-treated with pralidoxime co-treated with Atropine] results in decreased expression of BCHE protein (PMID 17963125)
- [Methyl Parathion co-treated with pralidoxime] results in decreased expression of BCHE protein (PMID 17963125)
- pralidoxime affects the reaction [4-nitrophenyl 2-propylmethylphosphonate results in decreased activity of BCHE protein] (PMID 26705700)
- pralidoxime affects the reaction [ethyl 4-nitrophenyl methylphosphonate results in decreased activity of BCHE protein] (PMID 26705700)
- pralidoxime inhibits the reaction [Dichlorvos results in decreased activity of PON1 protein] (PMID 29098328)
- [pralidoxime co-treated with Atropine] inhibits the reaction [methamidophos results in decreased expression of TSHB protein] (PMID 15891268)

Effects on cell and tissue processes:
- pralidoxime inhibits the reaction [Dichlorvos results in increased lipid catabolic process], in Brain (PMID 29098328)
- Obidoxime Chloride inhibits the reaction [[Paraoxon co-treated with pralidoxime co-treated with Atropine] results in decreased positive regulation of neuron death], in Dentate Gyrus, Neurons (PMID 26751814)
- Obidoxime Chloride inhibits the reaction [[Paraoxon co-treated with pralidoxime co-treated with Atropine] results in decreased positive regulation of neuron death], in Temporal Lobe, Neurons (PMID 26751814)
- Obidoxime Chloride inhibits the reaction [[Paraoxon co-treated with pralidoxime co-treated with Atropine] results in decreased positive regulation of neuron death], in Corticomedial Nuclear Complex, Neurons (PMID 26751814)
- Obidoxime Chloride inhibits the reaction [[Paraoxon co-treated with pralidoxime co-treated with Atropine] results in decreased positive regulation of neuron death], in Somatosensory Cortex, Neurons (PMID 26751814)
- Obidoxime Chloride inhibits the reaction [[Paraoxon co-treated with pralidoxime co-treated with Atropine] results in decreased positive regulation of neuron death], in Midline Thalamic Nuclei, Neurons (PMID 26751814)
- [Paraoxon co-treated with pralidoxime co-treated with Atropine] results in decreased positive regulation of neuron death, in Dentate Gyrus, Neurons (PMID 26751814)
- [Paraoxon co-treated with pralidoxime co-treated with Atropine] results in decreased positive regulation of neuron death, in Temporal Lobe, Neurons (PMID 26751814)
- [Paraoxon co-treated with pralidoxime co-treated with Atropine] results in decreased positive regulation of neuron death, in Corticomedial Nuclear Complex, Neurons (PMID 26751814)
- [Paraoxon co-treated with pralidoxime co-treated with Atropine] results in decreased positive regulation of neuron death, in Somatosensory Cortex, Neurons (PMID 26751814)
- [Paraoxon co-treated with pralidoxime co-treated with Atropine] results in decreased positive regulation of neuron death, in Midline Thalamic Nuclei, Neurons (PMID 26751814)
- pralidoxime inhibits the reaction [Dichlorvos results in increased superoxide anion generation], in Brain (PMID 29098328)
- pralidoxime inhibits the reaction [Dichlorvos results in decreased superoxide dismutase activity], in Plasma (PMID 29098328)
